Timp1
Organism: Mus musculus
Protein name: Metalloproteinase inhibitor 1

Receptors in cell-cell communication lists:
1. Cd63 (CD63 antigen): listed by Baccin 2020, Cain 2020, CellTalkDB, ConnectomeDB2025, LIANA mouse consensus, OmniPath ligrecextra, Skelly 2018; inferred from the human pair; Cytokine; ecm ligand; curators' verdict: correct; PMID 32034211, 26001794, 16917503, 28030805, 29523123
2. Lrp1 (Prolow-density lipoprotein receptor-related protein 1): listed by CellTalkDB, ConnectomeDB2025, NicheNet v1; predicted; PMID 28710453, 25075518, 11279011, 32702237
3. Itgb1 (Integrin beta-1): listed by CellTalkDB, ConnectomeDB2025; inferred from the human pair; PMID 30121936, 16917503
4. Cd74 (H-2 class II histocompatibility antigen gamma chain): listed by ConnectomeDB2025; inferred from the human pair; PMID 34391782
5. Fgfr2 (Fibroblast growth factor receptor 2): listed by LIANA mouse consensus
6. Gnrhr (Gonadotropin-releasing hormone receptor): listed by NicheNet v1; predicted